Pathway figure: Important signaling pathways by E3 ubiquitin ligases in gastric cancer
Paper: Functional roles of E3 ubiquitin ligases in gastric cancer. Mingliang Wang, et al. Oncol Lett. 2020 Oct;20(4):22. PMC7405480, F1
Possible Homo sapiens genes, matched automatically to the figure's text: RNF6, RNF38, UBR5, RNF185, RNF43, FBXW7, TRAF2, CTNNB1, RHOA, STAT3

Caption: Regulation of important signaling pathways by E3 ubiquitin ligases in gastric cancer. The solid arrows represent activation, and flat-headed arrows represent inhibition. RNF6 and RNF38 induce polyubiquitination of SHP-1 and subsequently enhance STAT3 signaling in GC. GKN1 can be ubiquitinated by UBR5 E3 ligase and then activates the P16/Rb pathway. RNF185 can promote the ubiquitination of JWA and promote GC progression, and loss of JWA decrease the expression of MARCH8 in GC. MARCH8 promotes DR4 ubiquitination for degradation and then inhibites the progression of GC. CHIP facilitates TRAF2 ubiquitination for degradation and then inactivates NF-κB signaling. RNF43 and SCF-FBXW7 inhibit the progression of GC by inactivate Wnt/β-catenin pathway and RhoA pathway. CHIP, C-terminus of Hsp70-interacting protein; DR4, ubiquitination of death receptor 4; FBXW7, F-box/WD repeat-containing protein 7; GKN1, gastrokine 1; JWA, PRA1 family protein 3; MARCH8, membrane-associated RING-CH8; Rb, retinoblastoma protein; RNF, RING finger domain; SCF, Skp1/cullin 1/F-box protein complex; SHP-1, tyrosine-protein phosphatase non-receptor type 6; TRAF2, TNF receptor-associated factor 2; UBR5, ubiquitin protein ligase E3 component n-recognin 5. The solid arrows means activate, and the flat tipped arrows means inhibit.
